Glycerophospholipid Metabolism in Escherichia coli O139:H28 str. E24377A (part 2 of 2)
Subsystem of iEcE24377_1341, a genome-scale metabolic model of Escherichia coli O139:H28 str. E24377A. It holds 246 reactions and 24 genes.

125. 2-acyl-glycerophospho-glycerol acyltransferase (n-C18:1) (2AGPGAT181)
   2-Acyl-sn-glycero-3-phosphoglycerol (n-C18:1) + ATP + Octadecenoate (n-C18:1) => AMP + Phosphatidylglycerol (dioctadec-11-enoyl, n-C18:1) + Diphosphate  (cytosol)
   Genes: aas

126. Aldose reductase (acetol) (ALR4x)
   Acetol cytosol + H+ + NADH => (R)-Propane-1,2-diol + NAD+  (cytosol)
   Genes: gldA

127. Glycerophosphodiester phosphodiesterase (Glycerophosphocholine) (GPDDA1), EC 3.1.4.46, 3.1.4.2
   Sn-Glycero-3-phosphocholine + H2O => Choline + Glycerol 3-phosphate + H+  (cytosol)
   Genes: EcE24377A_3926

128. Glycerophosphodiester phosphodiesterase (Glycerophosphocholine) (GPDDA1pp), EC 3.1.4.46, 3.1.4.2
   Sn-Glycero-3-phosphocholine + H2O => Choline + Glycerol 3-phosphate + H+  (periplasm)
   Genes: glpQ

129. Glycerophosphodiester phosphodiesterase (Glycerophosphoserine) (GPDDA3), EC 3.1.4.46
   Glycerophosphoserine + H2O => Glycerol 3-phosphate + H+ + L-Serine  (cytosol)
   Genes: EcE24377A_3926

130. Glycerophosphodiester phosphodiesterase (Glycerophosphoserine) (GPDDA3pp), EC 3.1.4.46
   Glycerophosphoserine + H2O => Glycerol 3-phosphate + H+ + L-Serine  (periplasm)
   Genes: glpQ

131. Glycerophosphodiester phosphodiesterase (Glycerophosphoinositol) (GPDDA5), EC 3.1.4.44
   Sn-Glycero-3-phospho-1-inositol + H2O => Glycerol 3-phosphate + H+ + Myo-Inositol  (cytosol)
   Genes: EcE24377A_3926

132. Glycerophosphodiester phosphodiesterase (Glycerophosphoinositol) (GPDDA5pp), EC 3.1.4.44
   Sn-Glycero-3-phospho-1-inositol + H2O => Glycerol 3-phosphate + H+ + Myo-Inositol  (periplasm)
   Genes: glpQ

133. Lysophospholipase L2 (2-acylglycerophosphotidate, n-C12:0) (LPLIPAL2A120), EC 3.1.1.5
   2-dodecanoyl-sn-glycerol 3-phosphate + H2O => Dodecanoate (n-C12:0) + Glycerol 3-phosphate + 2 H+  (cytosol)
   Genes: pldB

134. Lysophospholipase L2 (2-acylglycerophosphotidate, n-C14:0) (LPLIPAL2A140), EC 3.1.1.5
   2-tetradecanoyl-sn-glycerol 3-phosphate + H2O => Glycerol 3-phosphate + 2 H+ + Tetradecanoate (n-C14:0)  (cytosol)
   Genes: pldB

135. Lysophospholipase L2 (2-acylglycerophosphotidate, n-C14:1) (LPLIPAL2A141), EC 3.1.1.5
   2-tetradec-7-enoyl-sn-glycerol 3-phosphate + H2O => Glycerol 3-phosphate + 2 H+ + Tetradecenoate (n-C14:1)  (cytosol)
   Genes: pldB

136. Lysophospholipase L2 (2-acylglycerophosphotidate, n-C16:0) (LPLIPAL2A160), EC 3.1.1.5
   2-hexadecanoyl-sn-glycerol 3-phosphate + H2O => Glycerol 3-phosphate + 2 H+ + Hexadecanoate (n-C16:0)  (cytosol)
   Genes: pldB

137. Lysophospholipase L2 (2-acylglycerophosphotidate, n-C16:1) (LPLIPAL2A161)
   2-hexadec-9-enoyl-sn-glycerol 3-phosphate + H2O => Glycerol 3-phosphate + 2 H+ + Hexadecenoate (n-C16:1)  (cytosol)
   Genes: pldB

138. Lysophospholipase L2 (2-acylglycerophosphotidate, n-C18:0) (LPLIPAL2A180), EC 3.1.1.5
   2-octadecanoyl-sn-glycerol 3-phosphate + H2O => Glycerol 3-phosphate + 2 H+ + Octadecanoate (n-C18:0)  (cytosol)
   Genes: pldB

139. Lysophospholipase L2 (2-acylglycerophosphotidate, n-C18:1) (LPLIPAL2A181)
   2-octadec-11-enoyl-sn-glycerol 3-phosphate + H2O => Glycerol 3-phosphate + 2 H+ + Octadecenoate (n-C18:1)  (cytosol)
   Genes: pldB

140. Lysophospholipase L2 (2-acylglycerophosphoethanolamine, n-C12:0) (LPLIPAL2E120)
   2-Acyl-sn-glycero-3-phosphoethanolamine (n-C12:0) + H2O => Dodecanoate (n-C12:0) + Sn-Glycero-3-phosphoethanolamine + H+  (cytosol)
   Genes: pldB

141. Lysophospholipase L2 (2-acylglycerophosphoethanolamine, n-C14:0) (LPLIPAL2E140)
   2-Acyl-sn-glycero-3-phosphoethanolamine (n-C14:0) + H2O => Sn-Glycero-3-phosphoethanolamine + H+ + Tetradecanoate (n-C14:0)  (cytosol)
   Genes: pldB

142. Lysophospholipase L2 (2-acylglycerophosphoethanolamine, n-C14:1) (LPLIPAL2E141)
   2-Acyl-sn-glycero-3-phosphoethanolamine (n-C14:1) + H2O => Sn-Glycero-3-phosphoethanolamine + H+ + Tetradecenoate (n-C14:1)  (cytosol)
   Genes: pldB

143. Lysophospholipase L2 (2-acylglycerophosphoethanolamine, n-C16:0) (LPLIPAL2E160), EC 3.1.1.5
   2-Acyl-sn-glycero-3-phosphoethanolamine (n-C16:0) + H2O => Sn-Glycero-3-phosphoethanolamine + H+ + Hexadecanoate (n-C16:0)  (cytosol)
   Genes: pldB

144. Lysophospholipase L2 (2-acylglycerophosphoethanolamine, n-C16:1) (LPLIPAL2E161)
   2-Acyl-sn-glycero-3-phosphoethanolamine (n-C16:1) + H2O => Sn-Glycero-3-phosphoethanolamine + H+ + Hexadecenoate (n-C16:1)  (cytosol)
   Genes: pldB

145. Lysophospholipase L2 (2-acylglycerophosphoethanolamine, n-C18:0) (LPLIPAL2E180), EC 3.1.1.5
   2-Acyl-sn-glycero-3-phosphoethanolamine (n-C18:0) + H2O => Sn-Glycero-3-phosphoethanolamine + H+ + Octadecanoate (n-C18:0)  (cytosol)
   Genes: pldB

146. Lysophospholipase L2 (2-acylglycerophosphoethanolamine, n-C18:1) (LPLIPAL2E181)
   2-Acyl-sn-glycero-3-phosphoethanolamine (n-C18:1) + H2O => Sn-Glycero-3-phosphoethanolamine + H+ + Octadecenoate (n-C18:1)  (cytosol)
   Genes: pldB

147. Lysophospholipase L2 (2-acylglycerophosphoglycerol, n-C12:0) (LPLIPAL2G120)
   2-Acyl-sn-glycero-3-phosphoglycerol (n-C12:0) + H2O => Dodecanoate (n-C12:0) + Glycerophosphoglycerol + H+  (cytosol)
   Genes: pldB

148. Lysophospholipase L2 (2-acylglycerophosphoglycerol, n-C14:0) (LPLIPAL2G140)
   2-Acyl-sn-glycero-3-phosphoglycerol (n-C14:0) + H2O => Glycerophosphoglycerol + H+ + Tetradecanoate (n-C14:0)  (cytosol)
   Genes: pldB

149. Lysophospholipase L2 (2-acylglycerophosphoglycerol, n-C14:1) (LPLIPAL2G141)
   2-Acyl-sn-glycero-3-phosphoglycerol (n-C14:1) + H2O => Glycerophosphoglycerol + H+ + Tetradecenoate (n-C14:1)  (cytosol)
   Genes: pldB

150. Lysophospholipase L2 (2-acylglycerophosphoglycerol, n-C16:0) (LPLIPAL2G160)
   2-Acyl-sn-glycero-3-phosphoglycerol (n-C16:0) + H2O => Glycerophosphoglycerol + H+ + Hexadecanoate (n-C16:0)  (cytosol)
   Genes: pldB

151. Lysophospholipase L2 (2-acylglycerophosphoglycerol, n-C16:1) (LPLIPAL2G161)
   2-Acyl-sn-glycero-3-phosphoglycerol (n-C16:1) + H2O => Glycerophosphoglycerol + H+ + Hexadecenoate (n-C16:1)  (cytosol)
   Genes: pldB

152. Lysophospholipase L2 (2-acylglycerophosphoglycerol, n-C18:0) (LPLIPAL2G180)
   2-Acyl-sn-glycero-3-phosphoglycerol (n-C18:0) + H2O => Glycerophosphoglycerol + H+ + Octadecanoate (n-C18:0)  (cytosol)
   Genes: pldB

153. Lysophospholipase L2 (2-acylglycerophosphoglycerol, n-C18:1) (LPLIPAL2G181)
   2-Acyl-sn-glycero-3-phosphoglycerol (n-C18:1) + H2O => Glycerophosphoglycerol + H+ + Octadecenoate (n-C18:1)  (cytosol)
   Genes: pldB

154. Phosphatidylglycerol phosphate phosphatase (periplasm, n-C14:0) (PGPP120pp), EC 3.1.3.27
   H2O + Phosphatidylglycerophosphate (didodecanoyl, n-C12:0) => Phosphatidylglycerol (didodecanoyl, n-C12:0) + Phosphate  (periplasm)
   Genes: pgpA or pgpB

155. Cardiolipin synthase (periplasmic, n-C12:0) (CLPNS120pp)
   2 Phosphatidylglycerol (didodecanoyl, n-C12:0) <=> Cardiolipin (tetradodecanoyl, n-C12:0) + Glycerol  (periplasm)
   Genes: EcE24377A_0853 or cls

156. Cardiolipin hydrolase (periplasm, n-C12:0) (CLPNH120pp)
   Cardiolipin (tetradodecanoyl, n-C12:0) + H2O => H+ + 1,2-didodecanoyl-sn-glycerol 3-phosphate + Phosphatidylglycerol (didodecanoyl, n-C12:0)  (periplasm)

157. Phosphatidate phosphatase (periplasmic, n-C12:0) (PAPA120pp)
   H2O + 1,2-didodecanoyl-sn-glycerol 3-phosphate => 1,2-Diacyl-sn-glycerol (didodecanoyl, n-C12:0) + Phosphate  (periplasm)
   Genes: pgpB

158. Phospholipase A2 (phosphatidate, n-C12:0) (periplasm) (PLIPA2A120pp), EC 3.1.1.4
   H2O + 1,2-didodecanoyl-sn-glycerol 3-phosphate => 1-dodecanoyl-sn-glycerol 3-phosphate + Dodecanoate (n-C12:0) + H+  (periplasm)
   Genes: pldA

159. Lysophospholipase L1 (2-acylglycerophosphotidate, n-C12:0) (periplasm) (LPLIPAL1A120pp), EC 3.1.1.5
   1-dodecanoyl-sn-glycerol 3-phosphate + H2O => Dodecanoate (n-C12:0) + Glycerol 3-phosphate + H+  (periplasm)
   Genes: tesA

160. Phospholipase A1 (phosphatidate, n-C12:0) (periplasm) (PLIPA1A120pp), EC 3.1.1.32
   H2O + 1,2-didodecanoyl-sn-glycerol 3-phosphate => 2-dodecanoyl-sn-glycerol 3-phosphate + Dodecanoate (n-C12:0)  (periplasm)
   Genes: pldA

161. Phospholipase A1 (phosphatidylglycerol, n-C12:0) (periplasm) (PLIPA1G120pp)
   H2O + Phosphatidylglycerol (didodecanoyl, n-C12:0) => 2-Acyl-sn-glycero-3-phosphoglycerol (n-C12:0) + Dodecanoate (n-C12:0) + H+  (periplasm)
   Genes: pldA

162. Phospholipase A2 (phosphatidylglycerol, n-C12:0) (periplasm) (PLIPA2G120pp)
   H2O + Phosphatidylglycerol (didodecanoyl, n-C12:0) => 1-Acyl-sn-glycero-3-phosphoglycerol (n-C12:0) + Dodecanoate (n-C12:0) + H+  (periplasm)
   Genes: pldA

163. Lysophospholipase L1 (2-acylglycerophosphoglycerol, n-C12:0) (periplasm) (LPLIPAL1G120pp)
   1-Acyl-sn-glycero-3-phosphoglycerol (n-C12:0) + H2O => Dodecanoate (n-C12:0) + Glycerophosphoglycerol + H+  (periplasm)
   Genes: tesA

164. Glycerophosphodiester phosphodiesterase (Glycerophosphoglycerol) (GPDDA4pp), EC 3.1.4.46
   Glycerophosphoglycerol + H2O => Glycerol 3-phosphate + Glycerol + H+  (periplasm)
   Genes: glpQ

165. Cardiolipin synthase (periplasmic, n-C14:0) (CLPNS140pp)
   2 Phosphatidylglycerol (ditetradecanoyl, n-C14:0) <=> Cardiolipin (tetratetradecanoyl, n-C14:0) + Glycerol  (periplasm)
   Genes: cls or EcE24377A_0853

166. Cardiolipin hydrolase (periplasm, n-C14:0) (CLPNH140pp)
   Cardiolipin (tetratetradecanoyl, n-C14:0) + H2O => H+ + 1,2-ditetradecanoyl-sn-glycerol 3-phosphate + Phosphatidylglycerol (ditetradecanoyl, n-C14:0)  (periplasm)

167. Phosphatidate phosphatase (periplasmic, n-C14:0) (PAPA140pp)
   H2O + 1,2-ditetradecanoyl-sn-glycerol 3-phosphate => 1,2-Diacyl-sn-glycerol (ditetradecanoyl, n-C14:0) + Phosphate  (periplasm)
   Genes: pgpB

168. Phospholipase A1 (phosphatidate, n-C14:0) (periplasm) (PLIPA1A140pp), EC 3.1.1.32
   H2O + 1,2-ditetradecanoyl-sn-glycerol 3-phosphate => 2-tetradecanoyl-sn-glycerol 3-phosphate + Tetradecanoate (n-C14:0)  (periplasm)
   Genes: pldA

169. Phospholipase A2 (phosphatidate, n-C14:0) (periplasm) (PLIPA2A140pp), EC 3.1.1.4
   H2O + 1,2-ditetradecanoyl-sn-glycerol 3-phosphate => 1-tetradecanoyl-sn-glycerol 3-phosphate + H+ + Tetradecanoate (n-C14:0)  (periplasm)
   Genes: pldA

170. Lysophospholipase L1 (2-acylglycerophosphotidate, n-C14:0) (periplasm) (LPLIPAL1A140pp), EC 3.1.1.5
   1-tetradecanoyl-sn-glycerol 3-phosphate + H2O => Glycerol 3-phosphate + H+ + Tetradecanoate (n-C14:0)  (periplasm)
   Genes: tesA

171. Phospholipase A1 (phosphatidylglycerol, n-C14:0) (periplasm) (PLIPA1G140pp)
   H2O + Phosphatidylglycerol (ditetradecanoyl, n-C14:0) => 2-Acyl-sn-glycero-3-phosphoglycerol (n-C14:0) + H+ + Tetradecanoate (n-C14:0)  (periplasm)
   Genes: pldA

172. Phospholipase A2 (phosphatidylglycerol, n-C14:0) (periplasm) (PLIPA2G140pp)
   H2O + Phosphatidylglycerol (ditetradecanoyl, n-C14:0) => 1-Acyl-sn-glycero-3-phosphoglycerol (n-C14:0) + H+ + Tetradecanoate (n-C14:0)  (periplasm)
   Genes: pldA

173. Lysophospholipase L1 (2-acylglycerophosphoglycerol, n-C14:0) (periplasm) (LPLIPAL1G140pp)
   1-Acyl-sn-glycero-3-phosphoglycerol (n-C14:0) + H2O => Glycerophosphoglycerol + H+ + Tetradecanoate (n-C14:0)  (periplasm)
   Genes: tesA

174. Cardiolipin synthase (periplasmic, n-C14:1) (CLPNS141pp)
   2 Phosphatidylglycerol (ditetradec-7-enoyl, n-C14:1) <=> Cardiolipin (tetratetradec-7-enoyl, n-C14:1) + Glycerol  (periplasm)
   Genes: EcE24377A_0853 or cls

175. Cardiolipin hydrolase (periplasm, n-C14:1) (CLPNH141pp)
   Cardiolipin (tetratetradec-7-enoyl, n-C14:1) + H2O => H+ + 1,2-ditetradec-7-enoyl-sn-glycerol 3-phosphate + Phosphatidylglycerol (ditetradec-7-enoyl, n-C14:1)  (periplasm)

176. Phosphatidate phosphatase (periplasmic, n-C14:1) (PAPA141pp)
   H2O + 1,2-ditetradec-7-enoyl-sn-glycerol 3-phosphate => 1,2-Diacyl-sn-glycerol (ditetradec-7-enoyl, n-C14:1) + Phosphate  (periplasm)
   Genes: pgpB

177. Phospholipase A1 (phosphatidate, n-C14:1) (periplasm) (PLIPA1A141pp), EC 3.1.1.32
   H2O + 1,2-ditetradec-7-enoyl-sn-glycerol 3-phosphate => 2-tetradec-7-enoyl-sn-glycerol 3-phosphate + Tetradecenoate (n-C14:1)  (periplasm)
   Genes: pldA

178. Phospholipase A2 (phosphatidate, n-C14:1) (periplasm) (PLIPA2A141pp), EC 3.1.1.4
   H2O + 1,2-ditetradec-7-enoyl-sn-glycerol 3-phosphate => 1-tetradec-7-enoyl-sn-glycerol 3-phosphate + H+ + Tetradecenoate (n-C14:1)  (periplasm)
   Genes: pldA

179. Lysophospholipase L1 (2-acylglycerophosphotidate, n-C14:1) (periplasm) (LPLIPAL1A141pp), EC 3.1.1.5
   1-tetradec-7-enoyl-sn-glycerol 3-phosphate + H2O => Glycerol 3-phosphate + H+ + Tetradecenoate (n-C14:1)  (periplasm)
   Genes: tesA

180. Phospholipase A1 (phosphatidylglycerol, n-C14:1) (periplasm) (PLIPA1G141pp)
   H2O + Phosphatidylglycerol (ditetradec-7-enoyl, n-C14:1) => 2-Acyl-sn-glycero-3-phosphoglycerol (n-C14:1) + H+ + Tetradecenoate (n-C14:1)  (periplasm)
   Genes: pldA

181. Phospholipase A2 (phosphatidylglycerol, n-C14:1) (periplasm) (PLIPA2G141pp)
   H2O + Phosphatidylglycerol (ditetradec-7-enoyl, n-C14:1) => 1-Acyl-sn-glycero-3-phosphoglycerol (n-C14:1) + H+ + Tetradecenoate (n-C14:1)  (periplasm)
   Genes: pldA

182. Lysophospholipase L1 (2-acylglycerophosphoglycerol, n-C14:1) (periplasm) (LPLIPAL1G141pp)
   1-Acyl-sn-glycero-3-phosphoglycerol (n-C14:1) + H2O => Glycerophosphoglycerol + H+ + Tetradecenoate (n-C14:1)  (periplasm)
   Genes: tesA

183. Cardiolipin synthase (periplasmic, n-C16:0) (CLPNS160pp)
   2 Phosphatidylglycerol (dihexadecanoyl, n-C16:0) <=> Cardiolipin (tetrahexadecanoyl, n-C16:0) + Glycerol  (periplasm)
   Genes: EcE24377A_0853 or cls

184. Cardiolipin hydrolase (periplasm, n-C16:0) (CLPNH160pp)
   Cardiolipin (tetrahexadecanoyl, n-C16:0) + H2O => H+ + 1,2-dihexadecanoyl-sn-glycerol 3-phosphate + Phosphatidylglycerol (dihexadecanoyl, n-C16:0)  (periplasm)

185. Phosphatidate phosphatase (periplasmic, n-C16:0) (PAPA160pp), EC 3.1.3.4
   H2O + 1,2-dihexadecanoyl-sn-glycerol 3-phosphate => 1,2-Diacyl-sn-glycerol (dihexadecanoyl, n-C16:0) + Phosphate  (periplasm)
   Genes: pgpB

186. Phospholipase A1 (phosphatidate, n-C16:0) (periplasm) (PLIPA1A160pp), EC 3.1.1.32
   H2O + 1,2-dihexadecanoyl-sn-glycerol 3-phosphate => 2-hexadecanoyl-sn-glycerol 3-phosphate + Hexadecanoate (n-C16:0)  (periplasm)
   Genes: pldA

187. Phospholipase A2 (phosphatidate, n-C16:0) (periplasm) (PLIPA2A160pp), EC 3.1.1.4
   H2O + 1,2-dihexadecanoyl-sn-glycerol 3-phosphate => 1-hexadecanoyl-sn-glycerol 3-phosphate + H+ + Hexadecanoate (n-C16:0)  (periplasm)
   Genes: pldA

188. Lysophospholipase L1 (2-acylglycerophosphotidate, n-C16:0) (periplasm) (LPLIPAL1A160pp), EC 3.1.1.5
   1-hexadecanoyl-sn-glycerol 3-phosphate + H2O => Glycerol 3-phosphate + H+ + Hexadecanoate (n-C16:0)  (periplasm)
   Genes: tesA

189. Phospholipase A1 (phosphatidylglycerol, n-C16:0) (periplasm) (PLIPA1G160pp)
   H2O + Phosphatidylglycerol (dihexadecanoyl, n-C16:0) => 2-Acyl-sn-glycero-3-phosphoglycerol (n-C16:0) + H+ + Hexadecanoate (n-C16:0)  (periplasm)
   Genes: pldA

190. Phospholipase A2 (phosphatidylglycerol, n-C16:0) (periplasm) (PLIPA2G160pp)
   H2O + Phosphatidylglycerol (dihexadecanoyl, n-C16:0) => 1-Acyl-sn-glycero-3-phosphoglycerol (n-C16:0) + H+ + Hexadecanoate (n-C16:0)  (periplasm)
   Genes: pldA

191. Lysophospholipase L1 (2-acylglycerophosphoglycerol, n-C16:0) (periplasm) (LPLIPAL1G160pp)
   1-Acyl-sn-glycero-3-phosphoglycerol (n-C16:0) + H2O => Glycerophosphoglycerol + H+ + Hexadecanoate (n-C16:0)  (periplasm)
   Genes: tesA

192. Cardiolipin synthase (periplasmic, n-C16:1) (CLPNS161pp)
   2 Phosphatidylglycerol (dihexadec-9-enoyl, n-C16:1) <=> Cardiolipin (tetrahexadec-9-enoyl, n-C16:1) + Glycerol  (periplasm)
   Genes: cls or EcE24377A_0853

193. Cardiolipin hydrolase (periplasm, n-C16:1) (CLPNH161pp)
   Cardiolipin (tetrahexadec-9-enoyl, n-C16:1) + H2O => H+ + 1,2-dihexadec-9-enoyl-sn-glycerol 3-phosphate + Phosphatidylglycerol (dihexadec-9-enoyl, n-C16:1)  (periplasm)

194. Phosphatidate phosphatase (periplasmic, n-C16:1) (PAPA161pp)
   H2O + 1,2-dihexadec-9-enoyl-sn-glycerol 3-phosphate => 1,2-Diacyl-sn-glycerol (dihexadec-9-enoyl, n-C16:1) + Phosphate  (periplasm)
   Genes: pgpB

195. Phospholipase A2 (phosphatidate, n-C16:1) (periplasm) (PLIPA2A161pp)
   H2O + 1,2-dihexadec-9-enoyl-sn-glycerol 3-phosphate => 1-hexadec-9-enoyl-sn-glycerol 3-phosphate + H+ + Hexadecenoate (n-C16:1)  (periplasm)
   Genes: pldA

196. Lysophospholipase L1 (2-acylglycerophosphotidate, n-C16:1) (periplasm) (LPLIPAL1A161pp)
   1-hexadec-9-enoyl-sn-glycerol 3-phosphate + H2O => Glycerol 3-phosphate + H+ + Hexadecenoate (n-C16:1)  (periplasm)
   Genes: tesA

197. Phospholipase A1 (phosphatidate, n-C16:1) (periplasm) (PLIPA1A161pp)
   H2O + 1,2-dihexadec-9-enoyl-sn-glycerol 3-phosphate => 2-hexadec-9-enoyl-sn-glycerol 3-phosphate + Hexadecenoate (n-C16:1)  (periplasm)
   Genes: pldA

198. Phospholipase A1 (phosphatidylglycerol, n-C16:1) (periplasm) (PLIPA1G161pp)
   H2O + Phosphatidylglycerol (dihexadec-9-enoyl, n-C16:1) => 2-Acyl-sn-glycero-3-phosphoglycerol (n-C16:1) + H+ + Hexadecenoate (n-C16:1)  (periplasm)
   Genes: pldA

199. Phospholipase A2 (phosphatidylglycerol, n-C16:1) (periplasm) (PLIPA2G161pp)
   H2O + Phosphatidylglycerol (dihexadec-9-enoyl, n-C16:1) => 1-Acyl-sn-glycero-3-phosphoglycerol (n-C16:1) + H+ + Hexadecenoate (n-C16:1)  (periplasm)
   Genes: pldA

200. Lysophospholipase L1 (2-acylglycerophosphoglycerol, n-C16:1) (periplasm) (LPLIPAL1G161pp)
   1-Acyl-sn-glycero-3-phosphoglycerol (n-C16:1) + H2O => Glycerophosphoglycerol + H+ + Hexadecenoate (n-C16:1)  (periplasm)
   Genes: tesA

201. Cardiolipin synthase (periplasmic, n-C18:0) (CLPNS180pp)
   2 Phosphatidylglycerol (dioctadecanoyl, n-C18:0) <=> Cardiolipin (tetraoctadecanoyl, n-C18:0) + Glycerol  (periplasm)
   Genes: EcE24377A_0853 or cls

202. Cardiolipin hydrolase (periplasm, n-C18:0) (CLPNH180pp)
   Cardiolipin (tetraoctadecanoyl, n-C18:0) + H2O => H+ + 1,2-dioctadecanoyl-sn-glycerol 3-phosphate + Phosphatidylglycerol (dioctadecanoyl, n-C18:0)  (periplasm)

203. Phosphatidate phosphatase (periplasmic, n-C18:0) (PAPA180pp)
   H2O + 1,2-dioctadecanoyl-sn-glycerol 3-phosphate => 1,2-Diacyl-sn-glycerol (dioctadecanoyl, n-C18:0) + Phosphate  (periplasm)
   Genes: pgpB

204. Phospholipase A2 (phosphatidate, n-C18:0) (periplasm) (PLIPA2A180pp), EC 3.1.1.4
   H2O + 1,2-dioctadecanoyl-sn-glycerol 3-phosphate => 1-octadecanoyl-sn-glycerol 3-phosphate + H+ + Octadecanoate (n-C18:0)  (periplasm)
   Genes: pldA

205. Lysophospholipase L1 (2-acylglycerophosphotidate, n-C18:0) (periplasm) (LPLIPAL1A180pp), EC 3.1.1.5
   1-octadecanoyl-sn-glycerol 3-phosphate + H2O => Glycerol 3-phosphate + H+ + Octadecanoate (n-C18:0)  (periplasm)
   Genes: tesA

206. Phospholipase A1 (phosphatidate, n-C18:0) (periplasm) (PLIPA1A180pp), EC 3.1.1.32
   H2O + 1,2-dioctadecanoyl-sn-glycerol 3-phosphate => 2-octadecanoyl-sn-glycerol 3-phosphate + Octadecanoate (n-C18:0)  (periplasm)
   Genes: pldA

207. Phospholipase A1 (phosphatidylglycerol, n-C18:0) (periplasm) (PLIPA1G180pp)
   H2O + Phosphatidylglycerol (dioctadecanoyl, n-C18:0) => 2-Acyl-sn-glycero-3-phosphoglycerol (n-C18:0) + H+ + Octadecanoate (n-C18:0)  (periplasm)
   Genes: pldA

208. Phospholipase A2 (phosphatidylglycerol, n-C18:0) (periplasm) (PLIPA2G180pp)
   H2O + Phosphatidylglycerol (dioctadecanoyl, n-C18:0) => 1-Acyl-sn-glycero-3-phosphoglycerol (n-C18:0) + H+ + Octadecanoate (n-C18:0)  (periplasm)
   Genes: pldA

209. Lysophospholipase L1 (2-acylglycerophosphoglycerol, n-C18:0) (periplasm) (LPLIPAL1G180pp)
   1-Acyl-sn-glycero-3-phosphoglycerol (n-C18:0) + H2O => Glycerophosphoglycerol + H+ + Octadecanoate (n-C18:0)  (periplasm)
   Genes: tesA

210. Cardiolipin synthase (periplasmic, n-C18:1) (CLPNS181pp)
   2 Phosphatidylglycerol (dioctadec-11-enoyl, n-C18:1) <=> Cardiolipin (tetraoctadec-11-enoyl, n-C18:1) + Glycerol  (periplasm)
   Genes: EcE24377A_0853 or cls

211. Cardiolipin hydrolase (periplasm, n-C18:1) (CLPNH181pp)
   Cardiolipin (tetraoctadec-11-enoyl, n-C18:1) + H2O => H+ + 1,2-dioctadec-11-enoyl-sn-glycerol 3-phosphate + Phosphatidylglycerol (dioctadec-11-enoyl, n-C18:1)  (periplasm)

212. Phosphatidate phosphatase (periplasmic, n-C18:1) (PAPA181pp)
   H2O + 1,2-dioctadec-11-enoyl-sn-glycerol 3-phosphate => 1,2-Diacyl-sn-glycerol (dioctadec-11-enoyl, n-C18:1) + Phosphate  (periplasm)
   Genes: pgpB

213. Phospholipase A1 (phosphatidate, n-C18:1) (periplasm) (PLIPA1A181pp)
   H2O + 1,2-dioctadec-11-enoyl-sn-glycerol 3-phosphate => 2-octadec-11-enoyl-sn-glycerol 3-phosphate + Octadecenoate (n-C18:1)  (periplasm)
   Genes: pldA

214. Phospholipase A2 (phosphatidate, n-C18:1) (periplasm) (PLIPA2A181pp)
   H2O + 1,2-dioctadec-11-enoyl-sn-glycerol 3-phosphate => 1-octadec-11-enoyl-sn-glycerol 3-phosphate + H+ + Octadecenoate (n-C18:1)  (periplasm)
   Genes: pldA

215. Lysophospholipase L1 (2-acylglycerophosphotidate, n-C18:1) (periplasm) (LPLIPAL1A181pp)
   1-octadec-11-enoyl-sn-glycerol 3-phosphate + H2O => Glycerol 3-phosphate + H+ + Octadecenoate (n-C18:1)  (periplasm)
   Genes: tesA

216. Phospholipase A1 (phosphatidylglycerol, n-C18:1) (periplasm) (PLIPA1G181pp)
   H2O + Phosphatidylglycerol (dioctadec-11-enoyl, n-C18:1) => 2-Acyl-sn-glycero-3-phosphoglycerol (n-C18:1) + H+ + Octadecenoate (n-C18:1)  (periplasm)
   Genes: pldA

217. Phospholipase A2 (phosphatidylglycerol, n-C18:1) (periplasm) (PLIPA2G181pp)
   H2O + Phosphatidylglycerol (dioctadec-11-enoyl, n-C18:1) => 1-Acyl-sn-glycero-3-phosphoglycerol (n-C18:1) + H+ + Octadecenoate (n-C18:1)  (periplasm)
   Genes: pldA

218. Lysophospholipase L1 (2-acylglycerophosphoglycerol, n-C18:1) (periplasm) (LPLIPAL1G181pp)
   1-Acyl-sn-glycero-3-phosphoglycerol (n-C18:1) + H2O => Glycerophosphoglycerol + H+ + Octadecenoate (n-C18:1)  (periplasm)
   Genes: tesA

219. Phosphatidylglycerol phosphate phosphatase (periplasm, n-C14:0) (PGPP140pp)
   H2O + Phosphatidylglycerophosphate (ditetradecanoyl, n-C14:0) => Phosphatidylglycerol (ditetradecanoyl, n-C14:0) + Phosphate  (periplasm)
   Genes: pgpA or pgpB

220. Phosphatidylglycerol phosphate phosphatase (periplasm, n-C14:1) (PGPP141pp)
   H2O + Phosphatidylglycerophosphate (ditetradec-7-enoyl, n-C14:1) => Phosphatidylglycerol (ditetradec-7-enoyl, n-C14:1) + Phosphate  (periplasm)
   Genes: pgpA or pgpB

221. Phosphatidylglycerol phosphate phosphatase (periplasm, n-C16:0) (PGPP160pp), EC 3.1.3.27
   H2O + Phosphatidylglycerophosphate (dihexadecanoyl, n-C16:0) => Phosphatidylglycerol (dihexadecanoyl, n-C16:0) + Phosphate  (periplasm)
   Genes: pgpA or pgpB

222. Phosphatidylglycerol phosphate phosphatase (periplasm, n-C16:1) (PGPP161pp), EC 3.1.3.27
   H2O + Phosphatidylglycerophosphate (dihexadec-9-enoyl, n-C16:1) => Phosphatidylglycerol (dihexadec-9-enoyl, n-C16:1) + Phosphate  (periplasm)
   Genes: pgpA or pgpB

223. Phosphatidylglycerol phosphate phosphatase (periplasm, n-C18:0) (PGPP180pp), EC 3.1.3.27
   H2O + Phosphatidylglycerophosphate (dioctadecanoyl, n-C18:0) => Phosphatidylglycerol (dioctadecanoyl, n-C18:0) + Phosphate  (periplasm)
   Genes: pgpA or pgpB

224. Phosphatidylglycerol phosphate phosphatase (periplasm, n-C18:1) (PGPP181pp), EC 3.1.3.27
   H2O + Phosphatidylglycerophosphate (dioctadec-11-enoyl, n-C18:1) => Phosphatidylglycerol (dioctadec-11-enoyl, n-C18:1) + Phosphate  (periplasm)
   Genes: pgpA or pgpB

225. Phospholipase A1 (phosphatidylethanolamine, n-C12:0) (periplasm) (PLIPA1E120pp)
   H2O + Phosphatidylethanolamine (didodecanoyl, n-C12:0) => 2-Acyl-sn-glycero-3-phosphoethanolamine (n-C12:0) + Dodecanoate (n-C12:0) + H+  (periplasm)
   Genes: pldA

226. Phospholipase A1 (phosphatidylethanolamine, n-C14:0) (periplasm) (PLIPA1E140pp)
   H2O + Phosphatidylethanolamine (ditetradecanoyl, n-C14:0) => 2-Acyl-sn-glycero-3-phosphoethanolamine (n-C14:0) + H+ + Tetradecanoate (n-C14:0)  (periplasm)
   Genes: pldA

227. Phospholipase A1 (phosphatidylethanolamine, n-C14:1) (periplasm) (PLIPA1E141pp)
   H2O + Phosphatidylethanolamine (ditetradec-7-enoyl, n-C14:1) => 2-Acyl-sn-glycero-3-phosphoethanolamine (n-C14:1) + H+ + Tetradecenoate (n-C14:1)  (periplasm)
   Genes: pldA

228. Phospholipase A1 (phosphatidylethanolamine, n-C16:0) (periplasm) (PLIPA1E160pp), EC 3.1.1.32
   H2O + Phosphatidylethanolamine (dihexadecanoyl, n-C16:0) => 2-Acyl-sn-glycero-3-phosphoethanolamine (n-C16:0) + H+ + Hexadecanoate (n-C16:0)  (periplasm)
   Genes: pldA

229. Phospholipase A1 (phosphatidylethanolamine, n-C16:1) (periplasm) (PLIPA1E161pp)
   H2O + Phosphatidylethanolamine (dihexadec-9enoyl, n-C16:1) => 2-Acyl-sn-glycero-3-phosphoethanolamine (n-C16:1) + H+ + Hexadecenoate (n-C16:1)  (periplasm)
   Genes: pldA

230. Phospholipase A1 (phosphatidylethanolamine, n-C18:0) (periplasm) (PLIPA1E180pp), EC 3.1.1.32
   H2O + Phosphatidylethanolamine (dioctadecanoyl, n-C18:0) => 2-Acyl-sn-glycero-3-phosphoethanolamine (n-C18:0) + H+ + Octadecanoate (n-C18:0)  (periplasm)
   Genes: pldA

231. Phospholipase A1 (phosphatidylethanolamine, n-C18:1) (periplasm) (PLIPA1E181pp)
   H2O + Phosphatidylethanolamine (dioctadec-11-enoyl, n-C18:1) => 2-Acyl-sn-glycero-3-phosphoethanolamine (n-C18:1) + H+ + Octadecenoate (n-C18:1)  (periplasm)
   Genes: pldA

232. Phospholipase A2 (phosphatidylethanolamine, n-C12:0) (periplasm) (PLIPA2E120pp)
   H2O + Phosphatidylethanolamine (didodecanoyl, n-C12:0) => 1-Acyl-sn-glycero-3-phosphoethanolamine (n-C12:0) + Dodecanoate (n-C12:0) + H+  (periplasm)
   Genes: pldA

233. Lysophospholipase L1 (2-acylglycerophosphoethanolamine, n-C12:0) (periplasm) (LPLIPAL1E120pp)
   1-Acyl-sn-glycero-3-phosphoethanolamine (n-C12:0) + H2O => Dodecanoate (n-C12:0) + Sn-Glycero-3-phosphoethanolamine + H+  (periplasm)
   Genes: tesA

234. Glycerophosphodiester phosphodiesterase (Glycerophosphoethanolamine) (GPDDA2pp), EC 3.1.4.46, 3.1.4.2
   Sn-Glycero-3-phosphoethanolamine + H2O => Ethanolamine + Glycerol 3-phosphate + H+  (periplasm)
   Genes: glpQ

235. Phospholipase A2 (phosphatidylethanolamine, n-C14:0) (periplasm) (PLIPA2E140pp)
   H2O + Phosphatidylethanolamine (ditetradecanoyl, n-C14:0) => 1-Acyl-sn-glycero-3-phosphoethanolamine (n-C14:0) + H+ + Tetradecanoate (n-C14:0)  (periplasm)
   Genes: pldA

236. Lysophospholipase L1 (2-acylglycerophosphoethanolamine, n-C14:0) (periplasm) (LPLIPAL1E140pp)
   1-Acyl-sn-glycero-3-phosphoethanolamine (n-C14:0) + H2O => Sn-Glycero-3-phosphoethanolamine + H+ + Tetradecanoate (n-C14:0)  (periplasm)
   Genes: tesA

237. Phospholipase A2 (phosphatidylethanolamine, n-C14:1) (periplasm) (PLIPA2E141pp)
   H2O + Phosphatidylethanolamine (ditetradec-7-enoyl, n-C14:1) => 1-Acyl-sn-glycero-3-phosphoethanolamine (n-C14:1) + H+ + Tetradecenoate (n-C14:1)  (periplasm)
   Genes: pldA

238. Lysophospholipase L1 (2-acylglycerophosphoethanolamine, n-C14:1) (periplasm) (LPLIPAL1E141pp)
   1-Acyl-sn-glycero-3-phosphoethanolamine (n-C14:1) + H2O => Sn-Glycero-3-phosphoethanolamine + H+ + Tetradecenoate (n-C14:1)  (periplasm)
   Genes: tesA

239. Phospholipase A2 (phosphatidylethanolamine, n-C16:0) (periplasm) (PLIPA2E160pp)
   H2O + Phosphatidylethanolamine (dihexadecanoyl, n-C16:0) => 1-Acyl-sn-glycero-3-phosphoethanolamine (n-C16:0) + H+ + Hexadecanoate (n-C16:0)  (periplasm)
   Genes: pldA

240. Lysophospholipase L1 (2-acylglycerophosphoethanolamine, n-C16:0) (periplasm) (LPLIPAL1E160pp)
   1-Acyl-sn-glycero-3-phosphoethanolamine (n-C16:0) + H2O => Sn-Glycero-3-phosphoethanolamine + H+ + Hexadecanoate (n-C16:0)  (periplasm)
   Genes: tesA

241. Phospholipase A2 (phosphatidylethanolamine, n-C16:1) (periplasm) (PLIPA2E161pp)
   H2O + Phosphatidylethanolamine (dihexadec-9enoyl, n-C16:1) => 1-Acyl-sn-glycero-3-phosphoethanolamine (n-C16:1) + H+ + Hexadecenoate (n-C16:1)  (periplasm)
   Genes: pldA

242. Lysophospholipase L1 (2-acylglycerophosphoethanolamine, n-C16:1) (periplasm) (LPLIPAL1E161pp)
   1-Acyl-sn-glycero-3-phosphoethanolamine (n-C16:1) + H2O => Sn-Glycero-3-phosphoethanolamine + H+ + Hexadecenoate (n-C16:1)  (periplasm)
   Genes: tesA

243. Phospholipase A2 (phosphatidylethanolamine, n-C18:0) (periplasm) (PLIPA2E180pp)
   H2O + Phosphatidylethanolamine (dioctadecanoyl, n-C18:0) => 1-Acyl-sn-glycero-3-phosphoethanolamine (n-C18:0) + H+ + Octadecanoate (n-C18:0)  (periplasm)
   Genes: pldA

244. Lysophospholipase L1 (2-acylglycerophosphoethanolamine, n-C18:0) (periplasm) (LPLIPAL1E180pp)
   1-Acyl-sn-glycero-3-phosphoethanolamine (n-C18:0) + H2O => Sn-Glycero-3-phosphoethanolamine + H+ + Octadecanoate (n-C18:0)  (periplasm)
   Genes: tesA

245. Phospholipase A2 (phosphatidylethanolamine, n-C18:1) (periplasm) (PLIPA2E181pp)
   H2O + Phosphatidylethanolamine (dioctadec-11-enoyl, n-C18:1) => 1-Acyl-sn-glycero-3-phosphoethanolamine (n-C18:1) + H+ + Octadecenoate (n-C18:1)  (periplasm)
   Genes: pldA

246. Lysophospholipase L1 (2-acylglycerophosphoethanolamine, n-C18:1) (periplasm) (LPLIPAL1E181pp)
   1-Acyl-sn-glycero-3-phosphoethanolamine (n-C18:1) + H2O => Sn-Glycero-3-phosphoethanolamine + H+ + Octadecenoate (n-C18:1)  (periplasm)
   Genes: tesA